TMEFF1 (Homo sapiens): relations recorded in Comparative Toxicogenomics Database
Pathway Commons computed the links between genes from records about chemicals. Many just mean that two genes share a chemical or a treatment in the cited papers.

TMEFF1 has its expression controlled by FGF2 [PMID 37664457]; PPARA [PMID 19710929].
TMEFF1 is affected by 17beta-estradiol [PMID 20106945]; 2,3,7,8-tetrachlorodibenzodioxine [PMID 11489354, 15644576, 20106945, 21632981]; CGP 52608 [PMID 28238834]; Indeno[1,2,3-cd]pyrene [PMID 32251684]; Lactic Acid [PMID 30851411]; S-(1,2-dichlorovinyl)-L-cysteine [PMID 35811015]; afimoxifene [PMID 21233418]; all-trans-retinoic acid [PMID 33167477]; bisphenol A [PMID 32387340]; cobalt dichloride [PMID 19320972, 19376846]; copper(II) sulfate [PMID 19549813]; cyclosporin A [PMID 20106945, 25562108]; estrogen [PMID 21233418]; formaldehyde [PMID 23649840]; leflunomide [PMID 28988120]; lipopolysaccharide [PMID 35811015]; nickel atom [PMID 25583101]; pirinixic acid [PMID 19710929]; quercetin [PMID 21632981]; sunitinib [PMID 31533062]; urethane [PMID 28818685]; valproic acid [PMID 23179753, 25979313, 29154799].
TMEFF1 is in a complex with RORA.